cell death protein rpr
KEGG ortholog K20014
Symbol: RPR

[Pathways]
- Apoptosis - fly (map04214)
- Apoptosis - multiple species (map04215)

[Genes in model organisms]
- Drosophila melanogaster (fruit fly): rpr

[References]
- White K et al. Genetic control of programmed cell death in Drosophila. Science 264:677-83 (1994) PMID:8171319
